A lipid-related gene of Arabidopsis thaliana (LIPID MAPS Proteome Database).

Function: Might be related to the phospholipid scramblase and tubby-like superfamily of membrane tethered transcription factors. {ECO:0000250}.
Similarity: Belongs to the LOR family. {ECO:0000305}.

This is AT3G10986, hypothetical protein (Arabidopsis thaliana).